Automatic matches of the figure's words to Homo sapiens gene names (unchecked): PDK1, TSC2, TNS1, TNS2

Caption: Roles of TNS1 and TNS2 in PI3K/Akt/mTOR signaling pathway. (A) Schematic of crosstalk between PI3K/Akt/mTOR and RAS/RAF/MEK/ERK signaling pathways; (B) differential regulation of PI3K/Akt/mTOR signaling by TNS1 and TNS2. The “p” refers to phosphorylation of proteins
Paper: Tensins in Cancer: Integration of Their Domain Functions, Context-Dependent Regulation and Biomarker Potential. Junyi Zheng, et al. Biology (Basel). 2025 Aug;14(8). PMC12383349, F4
Pathway figure: TNS1 and TNS2 in PI3K/Akt/mTOR signaling pathway
